Pathway figure: Tangled Circuitry of Metabolism and Apoptosis
Paper: The Tangled Circuitry of Metabolism and Apoptosis. Joshua L. Andersen, et al. Mol Cell. ;49(3):399-410. PMC3801185, F1

Caption: The left panel summarizes the fate of glucose through glycolysis, the TCA cycle, the pentose phosphate pathway, and lipid synthesis. The right panel outlines the key apoptotic steps addressed in this review. Abbreviations: Glut glucose transporter, HK hexokinase, CoA coenzyme A, NADPH nicotinamide adenine dinucleotide phosphate (reduced), PEP phosphoenolpyruvate, FBP fructose 1,6-bisphosphate, PFK phosphofructokinase, ACL ATP citrate lyase, TCA tricarboxylic acid, tBid truncated Bid, Apaf-1 apoptotic protease activating factor-1, Bcl-2 B cell lymphoma-2.
